Organism: Homo sapiens

Steps (the source gives no order; links and order are inferred where one step's product is used by another):

1. Complex assembly
Inputs: IL27R/JAK2/TYK2 + IL27/EBI3
Outputs: IL27/IL27R/JAK2/TYK2 {active}
Where:
  IL27R/JAK2/TYK2 = complex of Tyk2, IL27RA, gp130 (IL6ST), Jak2
  IL27/EBI3 = complex of IL27, EBI3
  IL27/IL27R/JAK2/TYK2 {active} = complex of IL27, IL27RA, gp130 (IL6ST), Tyk2 {O4'-phospho-L-tyrosine at 1054, O4'-phospho-L-tyrosine at 1055}, Jak2 {O4'-phospho-L-tyrosine at 1007, O4'-phospho-L-tyrosine at 1008}, EBI3
PMID: 14764690
Next: step 12, step 18, step 13, step 19, step 20, step 21, step 2, step 7, T-helper 2 cell differentiation, T cell proliferation, positive regulation of T cell mediated cytotoxicity, cytokine production during immune response, MAPKKK cascade, T cell proliferation during immune response, mast cell activation

2. Gene expression
Product: IL2
Takes place in: extracellular region
Activators (+): the process T cell activation
Inhibitors (-): IL27/IL27R/JAK2/TYK2 {active}
PMID: 16365415
Next: step 3

3. Gene expression
Product: IL27RA
Activators (+): the process T cell differentiation
Inhibitors (-): IL2 [extracellular region]
PMID: 15944269
Next: step 4

4. Complex assembly
Inputs: IL27RA + JAK1
Outputs: IL27RA/JAK1
Where:
  IL27RA/JAK1 = complex of IL27RA, JAK1
Next: step 5

5. Complex assembly
Inputs: gp130 (IL6ST) + IL27RA/JAK1 + IL27/EBI3
Outputs: IL27/IL27R/JAK1 {active}
Where:
  IL27/IL27R/JAK1 {active} = complex of JAK1 {O4'-phospho-L-tyrosine at 1022, O4'-phospho-L-tyrosine at 1023}, IL27RA, IL27, gp130 (IL6ST), EBI3
PMID: 12734330, 12121660, 14764690
Next: step 6

6. Complex assembly
Inputs: 2 STAT1
Outputs: STAT1 (dimer) {active, form 1}
Catalyst: IL27/IL27R/JAK1 {active}
Where:
  STAT1 (dimer) {active, form 1} = complex of 2 STAT1 {O4'-phospho-L-tyrosine at 701}
PMID: 12734330
Next: step 8, step 9, step 10, step 11

7. Complex assembly
Inputs: 2 STAT1
Outputs: STAT1 (dimer) {active, form 1}
Catalyst: IL27/IL27R/JAK2/TYK2 {active}
PMID: 14657353
Next: step 8, step 9, step 10, step 11

8. Gene expression
Product: IL17 (IL17A)
Activators (+): IL6 [extracellular region] | TGFB1 [extracellular region]
Inhibitors (-): STAT1 (dimer) {active, form 1}
PMID: 16906167, 16906166
Next: T-helper cell lineage commitment

9. Gene expression
Product: IL12Rbeta2 (IL12RB2)
Takes place in: integral to membrane
Activators (+): the process CD4-positive alpha-beta T cell lineage commitment | STAT1 (dimer) {active, form 1}
PMID: 12734330

10. Gene expression
Product: T-bet (TBX21)
Activators (+): the process CD4-positive alpha-beta T cell lineage commitment | STAT1 (dimer) {active, form 1}
PMID: 12734330

11. Gene expression
Product: GATA3
Activators (+): the process T-helper 2 cell differentiation
Inhibitors (-): STAT1 (dimer) {active, form 1}
PMID: 14657353

12. Complex assembly
Inputs: 2 STAT3
Outputs: STAT3 (dimer) {active, form 1}
Catalyst: IL27/IL27R/JAK2/TYK2 {active}
Where:
  STAT3 (dimer) {active, form 1} = complex of 2 STAT3 {O4'-phospho-L-tyrosine at 705, O-phospho-L-serine at 727}
PMID: 14657353
Next: positive regulation of mast cell cytokine production

13.
Inputs: STAT1-3 (dimer)
Outputs: STAT1-3 (dimer) {active}
Catalyst: IL27/IL27R/JAK2/TYK2 {active}
Where:
  STAT1-3 (dimer) = any of STAT1 (dimer) {active, form 1}, STAT3 (dimer) {active, form 1}
  STAT1-3 (dimer) {active} = any of STAT1 (dimer) {active, form 1}, STAT3 (dimer) {active, form 1}
PMID: 14657353
Next: step 14, step 15, step 16, step 17

14. Gene expression
Product: IL12A
Activators (+): the process monocyte differentiation | STAT1-3 (dimer) {active}
PMID: 14764690

15. Gene expression
Product: IL18
Activators (+): the process monocyte differentiation | STAT1-3 (dimer) {active}
PMID: 14764690

16. Gene expression
Product: IL1 beta (IL1B)
Activators (+): the process monocyte differentiation | STAT1-3 (dimer) {active}
PMID: 14764690

17. Gene expression
Product: TNF-alpha
Takes place in: extracellular region
Activators (+): the process monocyte differentiation | STAT1-3 (dimer) {active}
PMID: 14764690

18. Gene expression
Product: IFN-gamma (IFNG)
Takes place in: extracellular region
Activators (+): the process positive regulation of tyrosine phosphorylation of STAT protein | the process CD4-positive alpha-beta T cell lineage commitment | IL27/IL27R/JAK2/TYK2 {active} | IL12/IL12R/TYK2/JAK2 {active} [integral to membrane]
Where:
  IL12/IL12R/TYK2/JAK2 {active} = complex of IL12Rbeta1 (IL12RB1), IL12A, IL12B, Tyk2 {O4'-phospho-L-tyrosine at 1054, O4'-phospho-L-tyrosine at 1055}, IL12Rbeta2 (IL12RB2) {O4'-phospho-L-tyrosine at 800}, Jak2 {O4'-phospho-L-tyrosine at 1007, O4'-phospho-L-tyrosine at 1008}
PMID: 11057672, 11672539, 15356135, 12121660

19. Complex assembly
Inputs: 2 STAT2
Outputs: STAT2 (dimer) {active}
Catalyst: IL27/IL27R/JAK2/TYK2 {active}
Where:
  STAT2 (dimer) {active} = complex of 2 STAT2 {O4'-phospho-L-tyrosine at 690}

20. Complex assembly
Inputs: 2 STAT5A
Outputs: STAT5A (dimer) {active, form 1} [cytoplasm]
Catalyst: IL27/IL27R/JAK2/TYK2 {active}
Where:
  STAT5A (dimer) {active, form 1} = complex of 2 STAT5A {O4'-phospho-L-tyrosine at 694}
PMID: 14657353

21. Complex assembly
Inputs: 2 STAT4 [cytoplasm]
Outputs: STAT4 (dimer) {active, form 1} [integral to membrane]
Catalyst: IL27/IL27R/JAK2/TYK2 {active}
Where:
  STAT4 (dimer) {active, form 1} = complex of 2 STAT4 {O4'-phospho-L-tyrosine at 693}
PMID: 14657353

Participating genes (26): EBI3, GATA3, IFNG, IL12A, IL12B, IL12RB1, IL12RB2, IL17A, IL18, IL1B, IL2, IL27, IL27RA, IL6, IL6ST, JAK1, JAK2, STAT1, STAT2, STAT3, STAT4, STAT5A, TBX21, TGFB1, TNF, TYK2

These steps make up the pathway: IL27-mediated signaling events
NCI-Nature Pathway Interaction Database il27pathway

Outcomes:
- T-helper 2 cell differentiation: inhibitors (-): IL27/IL27R/JAK2/TYK2 {active}
- positive regulation of mast cell cytokine production: activators (+): STAT3 (dimer) {active, form 1}
- cytokine production during immune response: inhibitors (-): IL27/IL27R/JAK2/TYK2 {active}
- mast cell activation: inhibitors (-): IL27/IL27R/JAK2/TYK2 {active}
- T cell proliferation during immune response: inhibitors (-): IL27/IL27R/JAK2/TYK2 {active}
- MAPKKK cascade: activators (+): IL27/IL27R/JAK2/TYK2 {active}
- positive regulation of T cell mediated cytotoxicity: activators (+): IL27/IL27R/JAK2/TYK2 {active}
- T-helper cell lineage commitment: activators (+): IL17 (IL17A)
- T cell proliferation: activators (+): CD4-positive alpha-beta T cell lineage commitment
- T cell proliferation: activators (+): IL6
- T cell proliferation: inhibitors (-): IL27/IL27R/JAK2/TYK2 {active}
- T cell proliferation: activators (+): IL27/IL27R/JAK2/TYK2 {active}